Reaction: alpha,epsilon-diketopimelate + NH4(+) = O2 + 1,4-dihydrodipicolinate
Not balanced or not checked.

The same reaction in each source database:
- ModelSEED: NH3 + alpha,epsilon-diketopimelate = O2 + 4 H+ + 1,4-dihydrodipicolinate

Names: RXN-5302.c

Source identifiers: ModelSEED rxn24065
MetaNetX MNXR176876
